yhdG
Bacillus subtilis 168, DBTBS 4.1

Genes
Genes Synonyms Direction Genome position Function COG ID
yhdG bcaP + 1022658..1024055

 

Operon evidence: Northern blotting (1.5 kb transcript)
Reference: Yoshida K, et al. (2003), Genbank Y14082

Promoters

Binding factor Regulation Location Absolute position Binding seq.(cis-element) Experimental evidence
CodY Negative -64:-28 1023160..1023195 AATTTGTCGATTTTTCTAACAATTTTGTTTTCATTT Belitsky BR, et al. (2011): GS FP RG
CodY Negative +62:+95 1023284..1023317 GTTACTCATGAATTCAGAAAATTCAAATAAAATA Belitsky BR, et al. (2011): FP RG GS
SigA Promoter -50:+10 1023173..1023232 TTCTAACAATTTTGTTTTCATTTTTGCAATTTTATATATAATATTGAGTAGGAGAAAGGA Belitsky BR, et al. (2011): PE

Terminator

Terminator sequence Absolute position Position from stop codon Free energy [kcal/mol] Downstream of
ATAAAGAGAGCGGCCATACAGGCCGCCTCTTTTCTGTTCTTGGC
     >>>>>>>>>>     <<<<<<<<<
1024760..1024783
705..728
-18.3
yhdG
